ARMC6 (armadillo repeat containing 6)
Signalling relations curated in SPIKE. Organism: Homo sapiens.

- Upstream: ATM regulates (effect not stated) ARMC6 by phosphorylation [Matsuoka 2007, PMID 17525332]
- Interacts with: PHLDA3 (Y2H) [PMID 17145710]; MAGEA6 (Y2H) [PMID 17145710]; ILK (Y2H) [PMID 17145710]; WRAP73 (Y2H) [PMID 17145710, 17353931]; AP1S1 (Y2H) [PMID 17145710, 17353931]; SAP18 (Y2H) [PMID 17145710]; RAB5IF (Y2H) [PMID 17145710]; STK36 (Y2H) [PMID 17145710, 17353931]; PSMD6 (Y2H) [PMID 17145710]